Bergapten <=> 8-Hydroxybergapten
KEGG reaction R12891

[Equation]
Bergapten <=> 8-Hydroxybergapten

[Compounds]
* Bergapten (C01557, C12H8O4)
* 8-Hydroxybergapten (C22445, C12H8O5)

[Pathways]
* Biosynthesis of various plant secondary metabolites (map00999)

[Comment]
* unclear reaction

[References]
* Hehmann M et al. Furanocoumarin biosynthesis in Ammi majus L. Cloning of bergaptol O-methyltransferase. Eur J Biochem 271:932-40 (2004) PMID:15009205
